gcgrb (ZFIN:ZDB-GENE-050516-2)
Organism: Danio rerio
Type: Gene Ontology causal activity model

Annotated activities:
- gcgrb acts causally upstream of or within regulation of glucose metabolic process [PMID 26446275]
- gcgrb has peptide hormone binding; input gcgb [PMID 27930690]
- gcgrb has peptide hormone binding [PMID 27930690]
- gcgrb has peptide hormone binding; input gcga [PMID 27930690]